PCDHGB4
Organism: Homo sapiens

Complexes listed under this subunit:
- Pcdha7-Pcdhgb4 complex: PCDHGB4, PCDHA7 [Compleat; PMID 15347688]
- Pcdhga1-Pcdhgb4 complex: PCDHGB4, PCDHA4 [Compleat; PMID 15347688]